Increase, Oxidative DNA damage leads to Increase, Mutations
Key event relationship 1914, AOP-Wiki
Upstream event: Increase, Oxidative DNA damage
Downstream event: Increase, Mutations

Taxa (evidence): human, rat, mice
Life stages: All life stages
Sex: Unspecific

Part of:
- Oxidative DNA damage leading to chromosomal aberrations and mutations (AOP 296)

Description:
Oxidative DNA lesions such as 7, 8-dihydro-8oxo-deoxyGuanine (8-oxo-dG) and 2,6-diamino-4-hydroxy-5-formamidopyrimidine (FaPydG) are mutagenic because if they are not repaired they are able to form base pairs with dATP instead dCTP during replication. This can lead to permanent changes in the DNA sequence that is inherited by daughter cells with subsequent replication. G:C→T:A transversions are the most abundant base substitution attributed to oxidative DNA lesions (Cadet and Wagner, 2013).

Biological plausibility:
Mutagenicity of oxidative DNA lesions has been extensively studied; incorrect base insertion opposite unrepaired oxidative DNA lesions during replication is a well-established event.
For example, 8-oxo-dG and FaPydG, the two most prominent oxidative DNA lesions, are able to form base pairs with dATP, giving rise to G:C→T:A transversions with subsequent DNA synthesis (Gehrke et al., 2013; Freudenthal et al., 2013; Markkanen, 2017). Replicative DNA polymerases such as DNA polymerase α, δ, and ε (pol α, δ, ε) have a poor ability to extend the DNA strand past 8-oxo-dG:dCTP base pairs and may cause replication to stall or incorrectly insert dATP opposite 8-oxo-dG (Hashimoto et al., 2004; Markkanen et al., 2012). In stalled replication forks, repair polymerases may be recruited to perform translesion DNA synthesis (TLS). Human Y-family DNA polymerases (Rev 1, pol κ, ι, and η) are DNA repair polymerases mainly involved in TLS for stalled replication forks. However, TLS is not free of error and its accuracy differs for each repair polymerase. For example, it is known that pol κ and η perform TLS across 8-oxo-dG and often insert dATP opposite the lesion, generating G:C→T:A transversions. The error-prone nature of bypassing unrepaired oxidative lesions has been described in many previous studies and reviews (Greenberg, 2012; Maddukuri et al., 2014; Taggart et al., 2014; Sha et al., 2017).

Empirical evidence:
In vitro studies
- Concentration-dependent increase in oxidative lesions observed in TK6 human lymphoblastoid cells exposed to KBrO3 and glucose oxidase (GOx; enzyme that produces H2O2) for 1 hour; increase in mutation frequency measured in TK assay after 14 days (3 days in non-selective medium and 11 days in selective medium) following 1 hour exposure corresponded with the concentration-response observed in oxidative lesions (Platel et al., 2011).
- NOGEL could be determined in TK assay (KBrO3: 1.75 mM; bleomycin: 0.6µM; GOx: 1.17x10-5 units/mL) but not in the Fpg-modified comet assays (First statistically significant concentrations: KBrO3: 1 mM; bleomycin: 0.5µM; GOx: 1.08x10-5 units/mL)
- These results indicate that statistically significant increases in oxidative lesions (measured in Fpg comet assay) occur at lower concentrations of the above three stressors than mutations measured by the Tk gene mutation assay at a later time point (after 14-day recovery)
- Demonstrates concentration concordance in oxidative DNA lesions and mutation
In vivo studies
- Klungland et al. (1999) measured and compared the level of 8-oxodG in the liver of OGG1-null Big Blue mice and Ogg1+/+ Blue Blue mice at 13-15 weeks of age. (Klungland et al., 1999).
- The amount of 8-oxodG in the OGG1-null mice was 1.7-fold higher than in wild-type mice at the time of measurement.
- Spontaneous mutation frequencies in the liver of OGG1 null (Ogg1 -/-) Big Blue mice and wild type (Ogg1 +/+) Big Blue mice were measured at 10 and 20 weeks of age:
- At 10 weeks, mutation frequency increased by 2- to 3-fold in OGG1 -/- mice compared to the wild type mice. No further increase was observed at 20 weeks.
- Of the 16 base substitutions detected in Ogg1 -/- mutant plaques analyzed by sequencing, 10 indicated G→T transversions.
- This study demonstrates that increased levels of oxidative DNA damage in the null mice was concordant with increased incidence of mutations.
- Unfried et al. (2002) measured the level of 8-oxodG and mutations in the omenta of rats exposed to crocidolite for various durations (Unfried et al., 2002).
- Statistically significant increases in 8-oxodG were observed compared to control after 10 and 20 weeks of exposure.
- The number of G→T transversions after 4, 12, and 24 weeks of exposure was significantly higher compared to control and G→T transversions were the most prominent base substitution in these samples.
- This mutation spectrum supports that oxidative DNA lesions were the source of mutations.
- Five-week-old male gpt delta mice were given drinking water containing 85 ppm sodium arsenite for 3 weeks and sacrificed 2 weeks after administration was stopped (Takumi et al., 2014).
- The gpt mutation assay and 8-OHdG quantification was performed using genomic DNA isolated from the liver
- Significantly higher levels of 8-OHdG were observed in the arsenite group (1.15/106 dG) compared to the control group (0.86/106 dG)
- Elevated mutation frequency was observed in the arsenite group with an average of 1.10 x10-5, compared to that of the control group (0.71x10-5 )
- G:C→T:A made up 46% of the mutations in the arsenite-fed mice
- These data demonstrating a positive correlation between incidence of oxidative lesions in DNA and elevation in mutation frequency support that these events are associated, and the mutation spectrum further suggest that mutations were the result of oxidative lesions.

Uncertainties and inconsistencies:
The provided empirical evidence examined only the quantities of 8-oxo-dG and related the observed mutations to this oxidative lesion; the level of overall DNA oxidation is inferred from the level of 8-oxo-dG present. It is unclear how other oxidative DNA lesions such as FapyG, FapyA, and thymidine glycol contribute to the mutation spectra and frequencies.

Quantitative understanding:
It is well understood that increases in 8-oxo-dG/8-OHdG lesions lead to increases in G to T transversions. However, the quantitative relationship between the number of lesions and the number of transversions has not been precisely determined. Quantitative studies of the proportion of 8-oxo-dG lesions leading to strand breaks and those that lead to mutations and the contribution of other oxidative lesions to the mutation spectra are needed.

Taxonomic applicability:
DNA in any cell type is susceptible to oxidative damage due to endogenous (e.g., aerobic respiration) and exogenous (i.e., exposure to oxidants) oxidative insults. Resulting increase in mutation frequency has been described in both eukaryotic and prokaryotic cells.

References:
Cadet, J., Wagner, J.R. (2013), DNA Base Damage by Reactive Oxygen Species, Oxidizing Agents, and UV Radiation, Cold Spring Harb Perspect Biol, 5:a012559.
Freudenthal, B., Beard, W., Wilson, S. (2013), DNA polymerase minor groove interactions modulate mutagenic bypass of a templating 8-oxoguanine lesion., Nucleic Acids Res, 41:1848-1858.
Gehrke, T., Lischke, U., Gasteiger, K., Schneider, S., Arnold, S., Muller, H., Stephenson, D., Zipse, H., Carell, T. (2013), Unexpected non-Hoogsteen–based mutagenicity mechanism of FaPy-DNA lesions, Nat Chem Biol, 9:455-461.
Greenberg, M. (2012), Purine Lesions Formed in Competition With 8-Oxopurines From Oxidative Stress, Acc Chem Res, 45:588-597.
Hashimoto, K., Tominaga, Y., Nakabeppu, Y., Moriya, M. (2004), Futile short-patch DNA base excision repair of adenine:8-oxoguanine mispair, Nucleic Acids Res, 32:5928-5934.
Klungland, A., Rosewell, I., Hollenbach, S., Larsen, E., Daly, G., Epe, B., Seeberg, E., Lindahl, T., Barnes, D. (1999), Accumulation of premutagenic DNA lesions in mice defective in removal of oxidative base damage, Proc Natl Acad Sci USA, 96:13300-13305.
Maddukuri, L., Ketkar, A., Eddy, S., Zafar, M., Eoff, R. (2014), The Werner syndrome protein limits the error-prone 8-oxo-dG lesion bypass activity of human DNA polymerase kappa, Nucleic Acids Res, 42:12027-12040.
Markkanen, E. (2017), Not breathing is not an option: How to deal with oxidative DNA damage, DNA Repair, 59:82-105.
Markkanen, E., Castrec, B., Vilani, G., Hubscher, U. (2012), A switch between DNA polymerases δ and λ promotes error-free bypass of 8-oxo-G lesions, Proc Natl Acad Sci USA, 27:931-940.
Platel, A., Nesslany, F., Gervais, V., Claude, N., Marzin, D. (2011), Study of oxidative DNA damage in TK6 human lymphoblastoid cells by use of the thymidine kinase gene-mutation assay and the in vitro modified comet assay: Determination of No-Observed-Genotoxic-Effect-Levels, Mutat Res, 726:151-159.
Sha, Y., Minko, I., Malik, C., Rizzo, C., Lloyd, R.S. (2017), Error-Prone Replication Bypass of the Imidazole Ring-Opened Formamidopyrimidine Deoxyguanosine Adduct, Envrion Mol Mutatgen, 58:182-189.
Taggart, D., Fredrickson, S., Gadkari, V., Suo, Z. (2014), Mutagenic Potential of 8-Oxo-7,8-dihydro-2′-deoxyguanosine Bypass Catalyzed by Human Y-Family DNA Polymerases, Chem Res Toxicol, 27:931-940.
Takumi, S., Aoki, Y., Sano, T., Suzuki, T., Nohmi, T., Nohara, K. (2014), In vivo mutagenicity of arsenite in the livers of gpt delta transgenic mice , Mutat Res, 760:42-47.
Unfried, K., Schurkes, C., Abel, J. (2002), Distinct Spectrum of Mutations Induced by Crocidolite Asbestos: Clue for 8-Hydroxydeoxyguanosine-dependent Mutagenesis in Vivo, Cancer Res, 62:104.